PRCC-TFE3 fusion
KEGG variant 7030v1, Homo sapiens
Type: 
Gene: TFE3  transcription factor binding to IGHM enhancer 3

Variations:
- translocation t(X;1)(p11;q21); COSF: 806 813 808

Networks:
- Transcription (cancer) (nt06240)
- Renal cell carcinoma (nt06264)

Diseases:
- Renal cell carcinoma (H00021)

References:
- Prensner JR and Chinnaiyan AM. Oncogenic gene fusions in epithelial carcinomas. Curr Opin Genet Dev 19:82-91 (2009) doi:10.1016/j.gde.2008.11.008
- Kauffman EC et al. Molecular genetics and cellular features of TFE3 and TFEB fusion kidney cancers. Nat Rev Urol 11:465-75 (2014) doi:10.1038/nrurol.2014.162
- Sidhar SK et al. The t(X;1)(p11.2;q21.2) translocation in papillary renal cell carcinoma fuses a novel gene PRCC to the TFE3 transcription factor gene. Hum Mol Genet 5:1333-8 (1996) PMID:8872474
